imazethapyr
Homo sapiens, Comparative Toxicogenomics Database, MeSH C093630

Interactions in context:
- imazethapyr binds to and results in decreased activity of NR1H4 protein (PMID 21251949)

Effects on cell and tissue processes:
- [sodium arsenite affects amino acid metabolic process] which results in decreased abundance of imazethapyr, in Hep G2 Cells (PMID 38734222)
